Caption: Matrix traction force-promoted epithelial collective migration. The conclusion model (top panel): matrix traction force is derived from cells contraction, of which integrin acts with necessary mechanotransduction role between cells and the hydrogel; the tension force over the hydrogel promotes the epithelial collective migration, which relies on activations of cellular calcium and Piezo1 channels, and ERK signals. The experimental setups (below panel): the matrix hydrogel containing 50% Matrigel and 1 mg/mL type I collagen is confined by PDMS mold (1 cm in diameter), and a cubic blocker of 4% agarose gel is placed on the center of hydrogel surface, followed by seeding MDCK cells on the rest hydrogel surface; after the cells grow into confluency, the blocking area is gently lifted, and the epithelial sheet migrates towards the blank area collectively, of which is regulated by mechanosensitive signaling pathways (indicating of intermolecular relations by the arrows)
Paper: Traction force transmission via bioactive matrix hydrogel promotes epithelial collective migration mediated by integrin. Mingxing Ouyang, et al. Sci Rep. 2026;16(NA). PMC12988202, F7
Pathway figure: Matrix traction force-promoted epithelial collective migration
